Organism: Escherichia coli K-12 MG1655
Source: RegulonDB 14.5
Location: 4049899-4050009, forward strand
Promoter sequences: the transcription start is the capital letter

Genes in order:
1. spf (b3864): small regulatory RNA Spot 42
2. spfP (b4837): dual-function small protein SpfP

Transcription units:
- spf, spfP, from promoter spfp (sigma70), start 0 from spf, sequence ctgaaaaaaaattacaaaaagtgctttctgaactgaacaaaaaagagtaaagttagtcgcGtagggtacagaggtaagatg; repressed by CRP-cyclic-AMP; ends at a mapped terminator. Weak evidence.

Operon: spf-spfP
